# (Gal)3 (GlcNAc)5 (Man)3 (Neu5Ac)2
KEGG glycan G01269

Properties
  Mass: 2589.4
  Composition: (Gal)3 (GlcNAc)5 (Man)3 (Neu5Ac)2
